Dermatan-NAcGal-4-sulfates (cpd26947) in ModelSEED biochemistry

formula C54H78N3O50R3S2, charge -4; SMILES *[NH2+][C@@H](CO[C@@H]1OC[C@@H](O[C@@H]2O[C@H](CO)[C@H](O)[C@H](O[C@@H]3O[C@H](CO)[C@H](O)[C@H](O[C@@H]4O[C@@H](C(=O)[O-])[C@@H](O[C@@H]5O[C@H](CO)[C@H](OS(=O)(=O)[O-])[C@H](O[C@@H]6O[C@@H](C(=O)[O-])[C@@H](O[C@@H]7O[C@H](CO)[C@H](OS(=O)(=O)[O-])[C@H](OC8O[C@@H](C(=O)[O-])[C@@H](O*)[C@H](O)[C@H]8O)[C@H]7NC(C)=O)[C@H](O)[C@H]6O)[C@H]5NC(C)=O)[C@H](O)[C@H]4O)[C@H]3O)[C@H]2O)[C@H](O)[C@H]1O)C(*)=O

Synonyms: [dermatan sulfate] containing 4-O-sulfo-N-acetyl-D-galactosamine; [dermatan]-4-O-sulfo-N-acetylgalactosamine; [dermatan]-N-acetyl-galactosamine 4'-sulfate

MetaCyc Dermatan-NAcGal-4-sulfates

Formed in:
- 3-phosphoadenylylsulfate + Dermatan-NacGal <=> Adenosine 3-5-bisphosphate + H+ + Dermatan-NAcGal-4-sulfates (rxn21939, EC 2.8.2.35)
- 3-phosphoadenylylsulfate + DERMATAN-L-IDURONATE <=> Adenosine 3-5-bisphosphate + H+ + Dermatan-NAcGal-4-sulfates (rxn60580)
Consumed in:
- 3-phosphoadenylylsulfate + Dermatan-NAcGal-4-sulfates <=> Adenosine 3-5-bisphosphate + H+ + Dermatan-NAcGal-46-disulfates (rxn24528, EC 2.8.2.33)
- 3-phosphoadenylylsulfate + Dermatan-NAcGal-4-sulfates <=> Adenosine 3-5-bisphosphate + H+ + Dermatan-Sulfate (rxn60204)